Integrated analysis identifies the IL6/JAK/STAT signaling pathway and the estrogen response pathway associated with the pathogenesis of intracranial aneurysms
Integrated analysis identifies the IL6/JAK/STAT signaling pathway and the estrogen response pathway associated with the pathogenesis of intracranial aneurysms. Aihong Wu, et al. Front Immunol. 2022;13:1046765. PMC9702531, F1

Flowchart on the construction and validation of the pathogenesis-related key biomarkers and pathways of intracranial aneurysm (IA) onset. GSVA, Gene Set Variation Analysis; GSEA, Gene Set Enrichment Analysis; ISP, IL6/JAK/STAT Signaling Pathway; ERP, Estrogen Response Pathway; LASSO, Least Absolute Shrinkage and Selection Operator; MLR, Multivariate Logistic Regression; AUC, Area Under the Curve; WGCNA, Weighted Gene Co-expression Network Analysis. This flowchart was generated and edited with the online free application, diagrams.net (https://app.diagrams.net/).

Text mining of the figure suggests these Homo sapiens genes: NR3C2, ELK3, IK, DYRK3, ELAVL2
